# Inosine triphosphate pyrophosphatase (gene ITPA, UniProt Q2KIC5, BMDBP00508)

Organism: Bos taurus
Type: enzyme
EC: 3.6.1.66
General function: Nucleotide transport and metabolism
Specific function: Pyrophosphatase that hydrolyzes the non-canonical purine nucleotides inosine triphosphate (ITP), deoxyinosine triphosphate (dITP) as well as 2'-deoxy-N-6-hydroxylaminopurine triposphate (dHAPTP) and xanthosine 5'-triphosphate (XTP) to their respective monophosphate derivatives. The enzyme does not distinguish between the deoxy- and ribose forms. Probably excludes non-canonical purines from RNA and DNA precursor pools, thus preventing their incorporation into RNA and DNA and avoiding chromosomal lesions.

## Reactions
Guanosine triphosphate + Water => Guanosine monophosphate + Pyrophosphate
Inosine triphosphate + Water => Inosinic acid + Pyrophosphate
Uridine triphosphate + Water => Uridine 5'-monophosphate + Pyrophosphate

## Pathways
Purine Metabolism (SMP0087239); Pyrimidine Metabolism (SMP0087247)

## Associated metabolites
Pyrophosphate; Magnesium